EC 3.4.11.13: Clostridial aminopeptidase (BRENDA)
Reaction: Release of any N-terminal amino acid, including proline and hydroxyproline, but no cleavage of Xaa-Pro-
Class: Hydrolases > Acting on peptide bonds (peptidases) > Aminopeptidases
Synonyms: Clostridium histolyticum aminopeptidase

Protein in Hathewaya histolytica: soluble and glass- or cellulose-immobilized enzyme [Fleminger 1984]; enzyme free or immobilized to amino glass beads [Fleminger 1983]; studied in [Kessler 1976a, Kessler 1976b, Kessler 1973, Woessner 2004]
Reaction and mechanism in Hathewaya histolytica: Release of any N-terminal amino acid, including proline and hydroxyproline, but no cleavage of Xaa-Pro- (release of any N-terminal amino acid, including Pro and hydroxyproline, but no cleavage of XaaPro, mechanism involves Co2+) [Fleminger 1984]
Natural substrates and products in Hathewaya histolytica: Peptides + H2O -> ? [Fleminger 1984, Fleminger 1983, Kessler 1976a, Kessler 1976b, Kessler 1973]
Substrates and products in Hathewaya histolytica: Leu-4-nitroanilide + H2O => Leu + 4-nitroaniline [Fleminger 1984, Kessler 1976a]; Pro-Gly-Pro + H2O => Pro + Gly-Pro [Fleminger 1984]; no endopeptidase activity [Fleminger 1983]; also hydrolysed: reduced or carboxymethylated bovine insulin B, degradation of the generally hydrolysis-resistant bradykinin nonapeptide in concert with aminopeptidase-p [Fleminger 1983]; Pro-Gly-Pro + H2O => Pro + Gly-Pro (standadard substrate) [Fleminger 1983]; (Ala)3 + H2O => Ala + Ala-Ala [Kessler 1976a, Kessler 1976b, Kessler 1973]; (Ala)4 + H2O => Ala + (Ala)3 (product: or Ala-Ala + Ala-Ala) [Kessler 1976a, Kessler 1976b, Kessler 1973]; (Ala)4-NH2 + H2O => Ala + (Ala)3-NH2 (product: or Ala-Ala + Ala-Ala-NH2 or (Ala)3 + Ala-NH2) [Kessler 1976a, Kessler 1976b, Kessler 1973]; (Pro-Gly-Pro)4-6 + H2O => Pro + Gly-Pro-(Pro-Gly-Pro)3-5 [Kessler 1976a, Kessler 1976b, Kessler 1973]; (Pro-Gly-Pro)4-6-OMe + H2O => Pro + Gly-Pro-(Pro-Gly-Pro)3-5-OMe [Kessler 1976a, Kessler 1976b, Kessler 1973]; Ala-Ala-Phe-Ala + H2O => Ala + Ala-Phe-Ala (product: or Ala-Ala + Phe-Ala) [Kessler 1976a, Kessler 1976b, Kessler 1973]; Ala-Gly-Gly + H2O => Ala + Gly-Gly [Kessler 1976a, Kessler 1976b, Kessler 1973]; Ala-Lys + H2O => Ala + Lys [Kessler 1976a, Kessler 1976b, Kessler 1973]; Gly-Gly-Phe + H2O => Gly + Gly-Phe [Kessler 1976a, Kessler 1976b, Kessler 1973]; Gly-Gly-Phe-Ala + H2O => Gly + Gly-Phe-Ala (product: or Gly-Gly + Phe-Ala) [Kessler 1976a, Kessler 1976b, Kessler 1973]; Gly-Phe-Ala + H2O => Gly + Phe-Ala [Kessler 1976a, Kessler 1976b, Kessler 1973]; Hyp-Ala-NH2 + H2O => Hyp-Ala + NH3 [Kessler 1976a, Kessler 1976b, Kessler 1973]; Leu-Gly-Gly + H2O => Leu + Gly-Gly [Kessler 1976a, Kessler 1976b, Kessler 1973]; Met-Gly-Gly + H2O => Met + Gly-Gly [Kessler 1976a, Kessler 1976b, Kessler 1973]; Met-Met + H2O => Met + Met [Kessler 1976a, Kessler 1976b, Kessler 1973]; Phe-Gly-Gly + H2O => Phe + Gly-Gly [Kessler 1976a, Kessler 1976b, Kessler 1973]; Pro-Gly-Gly + H2O => Pro + Gly-Gly [Kessler 1976a, Kessler 1976b, Kessler 1973]; Pro-Gly-Pro + H2O -> Pro + Gly-Pro [Kessler 1976a, Kessler 1976b, Kessler 1973, Woessner 2004]; Pro-Gly-Pro-Pro + H2O => Pro + Gly-Pro-Pro [Kessler 1976a, Kessler 1976b, Kessler 1973]; Pro-Leu + H2O => Pro + Leu [Kessler 1976a, Kessler 1976b, Kessler 1973]; Pro-Phe + H2O => Pro + Phe [Kessler 1976a, Kessler 1976b, Kessler 1973]; Ser-Gly-Gly + H2O => Ser + Gly-Gly [Kessler 1976a, Kessler 1976b, Kessler 1973]; Val-Gly-Gly + H2O => Val + Gly-Gly [Kessler 1976a, Kessler 1976b, Kessler 1973]
Substrates and products in Hathewaya histolytica: (Pro-Gly-Pro)n + H2O -> Pro + Gly-Pro-(Pro-Gly-Pro)n-1 [Woessner 2004]; (Pro-Gly-Pro)n-methyl ester + H2O -> Pro + Gly-Pro-(Pro-Gly-Pro)n-methyl ester [Woessner 2004]; enzyme can not remove the terminal Pro from poly-L-Pro. The enzyme is strictly an aminopeptidase and has no endopeptidase action on polypeptides and proteins. The amino group of the N-terminal amino acid must be free. Di-, tri- and polypeptide substrates are cleaved and the optimum size accomodated by the active center is four residues. The residues cleaved most rapidly are hydrophobic ones [Woessner 2004]
Metals and ions in Hathewaya histolytica: Co2+ (required, 0.93-1.25 mol cobalt per mol enzyme, optimal concentration 0.003-0.018 mM, involved in enzyme-substrate binding, inhibitory above 3-7 mM, time-course of activation) [Fleminger 1984]; Mn2+ (required) [Fleminger 1984]; Cd2+ [Fleminger 1983, Kessler 1976a, Kessler 1976b, Kessler 1973]; Ni2+ [Fleminger 1983, Kessler 1976a, Kessler 1976b, Kessler 1973]; Co2+ (optiumum concentration 0.025 mM) [Kessler 1976a, Kessler 1976b]; Mn2+ (best activator, optimum concentration 0.05 mM) [Kessler 1976a, Kessler 1976b]; Co2+ [Kessler 1973]; Mn2+ [Kessler 1973]; Co2+ (activates to a lesser extent than Mn2+, no activity in absence of metal ions) [Woessner 2004]; Mn2+ (activates, no activity in absence of metal ions) [Woessner 2004]
Inhibitors (-) in Hathewaya histolytica: Co2+ (above 3-7 mM) [Fleminger 1984]; CoSO4 (at high concentration, Co-citrate protects) [Fleminger 1984]; Cu2+ (complete inhibition at 1 mM) [Kessler 1976a]; p-mercuribenzoate (30-35% inhibition at 0.036 mM) [Kessler 1976a]; Zn2+ (complete inhibition at 0.01 mM) [Kessler 1976a]; Cu2+ [Kessler 1976b, Kessler 1973]; p-mercuribenzoate [Kessler 1976b, Kessler 1973]; Zn2+ [Kessler 1976b, Kessler 1973]; Cu2+ (inhibits in presence of Mg2+) [Woessner 2004]; Lys(Abz)-Phe-p-nitrobenzyloxy [Woessner 2004]; p-mercuribenzoate (1.7 mM, complete inhibition) [Woessner 2004]; Zn2+ (inhibits in presence of Mg2+) [Woessner 2004]
Ki in Hathewaya histolytica: 0.003 mM for Lys(Abz)-Phe-p-nitrobenzyloxy [Woessner 2004]
KM in Hathewaya histolytica: 0.5-3 mM for L-leucine 4-nitroanilide [Fleminger 1984, Fleminger 1983]; generally decrease in Km with increasing size of the hydrophobic side chain [Kessler 1976a]; 6.45 mM for Leu-Gly-Gly [Kessler 1976a, Kessler 1976b]; 8.4 mM for Phe-Gly-Gly [Kessler 1976a, Kessler 1976b]; 18.5 mM for Val-Gly-Gly [Kessler 1976a, Kessler 1976b]; 20 mM for Pro-Gly-Pro [Kessler 1976a, Kessler 1976b]; 20 mM for Pro-Gly-Pro-Pro [Kessler 1976a, Kessler 1976b]; 40 mM for Pro-Gly-Gly [Kessler 1976a, Kessler 1976b]; 80 mM for Ala-Gly-Gly [Kessler 1976a, Kessler 1976b]
kcat in Hathewaya histolytica: 4.2 s-1 for L-leucine 4-nitroanilide [Fleminger 1984]; 276 s-1 for Val-Gly-Gly [Kessler 1976a, Kessler 1976b, Kessler 1973]; 337 s-1 for Pro-Gly-Pro-Pro [Kessler 1976a, Kessler 1976b, Kessler 1973]; 561 s-1 for Pro-Gly-Pro [Kessler 1976a, Kessler 1976b, Kessler 1973]; 667 s-1 for Phe-Gly-Gly [Kessler 1976a, Kessler 1976b, Kessler 1973]; 917 s-1 for Leu-Gly-Gly [Kessler 1976a, Kessler 1976b, Kessler 1973]; 1360 s-1 for Pro-Gly-Gly [Kessler 1976a, Kessler 1976b, Kessler 1973]; 1830 s-1 for Ala-Gly-Gly [Kessler 1976a, Kessler 1976b, Kessler 1973]
Specific activity in Hathewaya histolytica: activity of immobilized enzyme 18% of that of soluble enzyme [Fleminger 1983]; 10.5 µmol/min/mg [Kessler 1976a, Kessler 1976b, Kessler 1973]
Localisation in Hathewaya histolytica: extracellular [Kessler 1976a, Kessler 1976b, Kessler 1973]
Source tissue in Hathewaya histolytica: culture medium [Woessner 2004]
Subunits in Hathewaya histolytica: hexamer (6 * 51000-59000, SDS-PAGE) [Kessler 1976a, Kessler 1976b, Kessler 1973]; hexamer (6 * 56000, SDS-PAGE) [Woessner 2004]
Molecular weight in Hathewaya histolytica: 340000 Da (gel filtration) [Kessler 1976a, Kessler 1976b, Kessler 1973, Woessner 2004]; 56000 Da (6 * 56000, SDS-PAGE) [Woessner 2004]
pH optimum in Hathewaya histolytica: 8.2 (assay at) [Fleminger 1983]; 7.8-8.2 (substrate Pro-Gly-Pro-Pro) [Kessler 1976a]; 8.6 (assay at) [Kessler 1976a, Kessler 1973]
Temperature optimum in Hathewaya histolytica: 40 °C (assay at) [Fleminger 1983, Kessler 1976b]; 40-42 °C (substrate Pro-Gly-Pro-Pro) [Kessler 1976a]
Thermal stability in Hathewaya histolytica: 40 °C (inactivated above, immobilized enzyme) [Fleminger 1983]
Stability in Hathewaya histolytica: immobilization increases stability, e.g. to SDS [Fleminger 1983]; irreversible inactivation at 0.5% M urea [Fleminger 1983]; very sensitive to traces of Zn2+ [Kessler 1976b]; not stable to lyophilization [Woessner 2004]
Storage in Hathewaya histolytica: 4°C, sodium barbital, pH 8.2, 50 mM Na-citrate, 10 mM CoSO4, 10% DMSO, several weeks, no loss of activity [Fleminger 1983]; -20°C, 0.05 M phosphate buffer or 0.05 M Na-acetate buffer, pH 5.6, 1 mM EDTA, several years, little loss of activity, can be restored by treatment with 2.5 mM dithiothreitol [Kessler 1976a, Kessler 1976b, Kessler 1973]
Application in Hathewaya histolytica: analysis (immobilized enzyme can be used for peptide sequence determination, together with other peptidases, reactive in solutions containing up to 10% DMSO) [Fleminger 1983]

References:
[Fleminger 1984] Fleminger, G.; Yaron, A. Soluble and immobilized clostridial aminopeptidase and aminopeptidase P as metal-requiring enzymes (1984), Biochim. Biophys. Acta, 789, 245-256.
[Fleminger 1983] Fleminger, G.; Yaron, A. Sequential hydrolysis of proline-containing peptides with immobilized aminopeptidases (1983), Biochim. Biophys. Acta, 743, 437-446.
[Kessler 1976a] Kessler, E.; Yaron, A. An extracellular aminopeptidase from Clostridium histolyticum (1976), Eur. J. Biochem., 63, 271-287.
[Kessler 1976b] Kessler, E.; Yaron, A. Extracellular aminopeptidase from Clostridium histolyticum (1976), Methods Enzymol., 45, 544-552.
[Kessler 1973] Kessler, E.; Yaron, A. A novel aminopeptidase from Clostridium histolyticum (1973), Biochem. Biophys. Res. Commun., 50, 405-412.
[Woessner 2004] Woessner, J.F. Clostridial aminopeptidase (2004), Handbook of Proteolytic Enzymes (Barrett, A.J., Rawlings, N.D., Woessner, J.F., eds), 2nd. Ed., 1011-1012.